Enzyme: xyloglucan 4-glucosyltransferase
EC 2.4.1.168
Class: Transferases > Glycosyltransferases > Hexosyltransferases
Systematic name: UDP-glucose:xyloglucan 4-beta-D-glucosyltransferase
Also called: uridine diphosphoglucose-xyloglucan 4beta-glucosyltransferase; xyloglucan 4beta-D-glucosyltransferase; xyloglucan glucosyltransferase; UDP-glucose:xyloglucan 1,4-beta-D-glucosyltransferase

## Reaction
- Transfers a beta-D-glucosyl residue from UDP-glucose on to a glucose residue in xyloglucan, forming a beta-(1->4)-D-glucosyl-D-glucose linkage

## Comment
- In association with EC 2.4.2.39 (xyloglucan 6-xylosyltransferase), this enzyme brings about the synthesis of xyloglucan; concurrent transfers of glucose and xylose are essential for this synthesis. Not identical with EC 2.4.1.12 cellulose synthase (UDP-forming).

## History
- EC 2.4.1.168 created 1989

## References
- Hayashi T and Matsuda K. Biosynthesis of xyloglucan in suspension-cultured soybean cells. Occurrence and some properties of xyloglucan 4-beta-D-glucosyltransferase and 6-alpha-D-xylosyltransferase. J Biol Chem 256:11117-22 (1981) PMID:6457048
- Hayashi T and Matsuda K. Biosynthesis of xyloglucan in suspension-cultured soybean cells - synthesis of xyloglucan from UDP-glucose and UDP-xylose in the cell-free system. Plant Cell Physiol 22:517-523 (1981)
